Heme Biosynthesis in an organism that the file does not name
Subsystem of Published model iPP668, a genome-scale metabolic model of an organism that the file does not name. It holds 4 reactions.
The model file names no subsystems; reactions are grouped by the subsystem or pathway that their identifiers have in BiGG, VMH, KEGG or MetaCyc, so a group may be only a fragment of its pathway.

reaction | equation | compartment | EC | gene rule | PMID
5AOPtm: 5 Aminolevulinate mitochondrial transport | 5aop [cytoplasm] <-> 5aop [mitochondria] | several | - | - | -
PPPG9tm: Protoporphyrinogen IX mitochondrial transport | pppg9 [cytoplasm] <-> pppg9 [mitochondria] | several | - | - | -
PPPGOm: Protoporphyrinogen oxidase  mitochondrial | 3 o2 + 2 pppg9 -> 6 h2o + 2 ppp9 | mitochondria | 1.3.3.4 | - | -
FCLTm: Ferrochelatase  mitochondrial | fe2 + ppp9 -> 2 h + pheme | mitochondria | 4.99.1.1 | - | -